# alpha-L-arabinopyranose:NADP+ 1-oxidoreductase
KEGG reaction R12972

[Equation]
alpha-L-Arabinopyranose + NADP+ <=> L-Arabinono-1,4-lactone + NADPH + H+

[Compounds]
NADPH (C00005, C21H30N7O17P3)
NADP+ (C00006, C21H29N7O17P3)
H+ (C00080, H)
L-Arabinono-1,4-lactone (C01114, C5H8O5)
alpha-L-Arabinopyranose (C02604, C5H10O5)

[Substrate-product pairs]
L-Arabinono-1,4-lactone / alpha-L-Arabinopyranose (RC00187)

[Enzymes]
L-arabinose 1-dehydrogenase [NAD(P)+] (EC 1.1.1.376)
